Organism: Homo sapiens

Regulation collected from pathway and interaction resources:
BMP2 (Bone morphogenetic protein 2) acts on [this gene product] [DIP, HINT, IntAct, Wang, connectomeDB2020; PMID 25938661, 15671031]
NEO1 (Neogenin) acts on [this gene product] [HINT, Ramilowski2015; PMID 23744777, 25938661]
BMP4 (Bone morphogenetic protein 4) acts on [this gene product] [Wang, connectomeDB2020; PMID 15671031]
PDCD1LG2 (Programmed cell death 1 ligand 2) acts on [this gene product] [connectomeDB2020; PMID 24752301]
AR (Androgen receptor) regulates transcription of [this gene product] [HTRIdb; PMID 20610535]
FOXP3 (Forkhead box protein P3) regulates transcription of [this gene product] [HTRIdb; PMID 20554955]
Binding partners, no direction known: BMPR1A [BioGRID, KEGG, Wang; PMID 15671031]

Intercellular roles and location: adhesion, cell adhesion, cell surface, cell surface ligand, extracellular, intracellular, plasma membrane, receptor, secreted, transmembrane

Target: RGMB
Identifier: Q6NW40
Protein name: Repulsive guidance molecule B